EC 1.13.11.17: indole 2,3-dioxygenase (BRENDA)
Reaction: indole + O2 = 2-formylaminobenzaldehyde
Class: Oxidoreductases > Acting on single donors with incorporation of molecular oxygen (oxygenases) > With incorporation of two atoms of oxygen
Synonyms: IDO, indole 2,3-dioxygenase, indole oxidase, indole:O2 oxidoreductase, indoleamine 2,3-dioxygenase, oxygenase, indole 2,3-di-
KEGG pathways: Tryptophan metabolism
MetaCyc pathways: indole degradation to anthranil and anthranilate

Protein:
- Zea mays, Tecoma stans, Jasminum grandiflorum, Rattus norvegicus, Homo sapiens [Pundir 1984, Kunapuli 1983, Madhusudanan Nair 1964, Divakar 1979, Kunapuli 1982, Comai 2005, Laurent 2016]

Natural substrates and products:
- indole + O2 -> ? (during daytime activity is less, it reaches a peak during nighttime); Tecoma stans [Kunapuli 1983]

Substrates and products:
- 5-bromoindole + O2 -> 5-bromo-2-formylaminobenzaldehyde; Jasminum grandiflorum, Tecoma stans [Divakar 1979, Kunapuli 1982]
- 5-bromoindole + O2 -> 5-bromo-2-formylaminobenzaldehyde (15% of the activity with indole); Tecoma stans [Kunapuli 1983]
- 5-hydroxyindole + O2 -> 2-formylamino-5-hydroxybenzaldehyde; Jasminum grandiflorum, Tecoma stans [Divakar 1979, Kunapuli 1982]
- 5-hydroxyindole + O2 -> 2-formylamino-5-hydroxybenzaldehyde (20% of the activity with indole); Tecoma stans [Kunapuli 1983]
- 5-methylindole + O2 -> 2-formylamino-5-methylbenzaldehyde; Tecoma stans [Kunapuli 1982]
- 5-methylindole + O2 -> 2-formylamino-5-methylbenzaldehyde (26% of the activity with indole); Tecoma stans [Kunapuli 1983]
- indole + O2 -> anthranilic acid (4 atoms of oxygen utilized in disappearance of 1 mol of indole, 2 atoms of oxygen required for initial cleavage of indole and one each for the oxidation of o-aminobenzaldehyde to anthranil and anthranilic acid, simultaneously); Zea mays [Pundir 1984]
- indole + O2 -> anthranilic acid (conversion of indole to anthranilic acid); Tecoma stans, Jasminum grandiflorum [Kunapuli 1983, Divakar 1979, Kunapuli 1982]
- indole + O2 -> anthranilic acid (product: final product is anthranil, formylaminobenzaldehyde and o-aminobenzaldehyde are intermediates, 3 atoms of oxygen are consumed in the formation of anthranil from one molecule of indole); Tecoma stans [Madhusudanan Nair 1964]
- o-aminobenzaldehyde + O2 -> anthranilic acid; Tecoma stans [Kunapuli 1982]

Cofactors:
- FAD (absolute requirement for maximal activity); Tecoma stans [Madhusudanan Nair 1964]
- FAD (not a flavoprotein); Tecoma stans [Kunapuli 1982]
- FAD (reconstitution of enzyme activity after dialysis by FAD and Cu2+); Jasminum grandiflorum [Divakar 1979]
- FAD (slight stimulation); Zea mays [Pundir 1984]

Metals and ions:
- Cu2+ (absolute requirement for maximal activity); Tecoma stans [Madhusudanan Nair 1964]
- Cu2+ (reconstitution of enzyme activity after dialysis by FAD and Cu2+); Jasminum grandiflorum [Divakar 1979]
- Cu2+ (stimulation); Zea mays [Pundir 1984]

Inhibitors (-):
- 2-mercaptoethanol (0.0005 mM, 64.5% inhibition); Jasminum grandiflorum [Divakar 1979]
- 2-mercaptoethanol (0.5 mM, 80% inhibition, Cu2+ protects); Zea mays [Pundir 1984]
- 8-hydroxyquinoline (0.001 mM, 48% inhibition); Jasminum grandiflorum [Divakar 1979]
- 8-hydroxyquinoline (0.5 mM, 40% inhibition); Tecoma stans [Madhusudanan Nair 1964]
- Atebrin (0.5 mM, 80% inhibition); Tecoma stans [Madhusudanan Nair 1964]
- Atebrin (no effect); Tecoma stans [Kunapuli 1982]
- azide; Tecoma stans [Kunapuli 1982]
- azide (0.5 mM, 54% inhibition); Tecoma stans [Kunapuli 1983]
- CO (0.5 mM, 58% inhibition); Tecoma stans [Kunapuli 1983]
- Cu2+ (1 mM, CuSO4, 25% inhibition); Tecoma stans [Kunapuli 1983, Kunapuli 1982]
- cyanide; Tecoma stans [Kunapuli 1982]
- cyanide (0.5 mM, 64% inhibition); Tecoma stans [Kunapuli 1983]
- Cys (0.5 mM, 78% inhibition, Cu2+ protects); Zea mays [Pundir 1984]
- Cys (Cu2+ can completely reverse inhibition); Tecoma stans [Madhusudanan Nair 1964]
- diethyldithiocarbamate; Tecoma stans [Kunapuli 1982]
- diethyldithiocarbamate (0.001 mM, 74% inhibition); Jasminum grandiflorum [Divakar 1979]
- diethyldithiocarbamate (0.5 mM, 60% inhibition, Cu2+ can completely reverse inhibition); Tecoma stans [Madhusudanan Nair 1964]
- diethyldithiocarbamate (reversed by Cu2+); Zea mays [Pundir 1984]
- Dithionite; Tecoma stans [Kunapuli 1982]
- Dithionite (1 mM, almost complete inhibition); Zea mays [Pundir 1984]
- dithiothreitol (0.0005 mM, 97% inhibition); Jasminum grandiflorum [Divakar 1979]
- Fe2+ (0.0005 mM, 55% inhibition); Jasminum grandiflorum [Divakar 1979]
- Fe2+ (0.5 mM FeSO4, 35% inhibition); Tecoma stans [Madhusudanan Nair 1964]
- Fe2+ (0.5 mM, 35% inhibition); Tecoma stans [Kunapuli 1982]
- Fe2+ (0.5 mM, slight inhibition); Zea mays [Pundir 1984]
- Fe2+ (1 mM, FeSO4, 50% inhibition); Tecoma stans [Kunapuli 1983]
- Fe3+; Tecoma stans [Kunapuli 1983]
- Fe3+ (0.5 mM Fe2(SO4)3, 50% inhibition); Tecoma stans [Madhusudanan Nair 1964]
- Fe3+ (0.5 mM, slight inhibition); Zea mays [Pundir 1984]
- GSH (0.0005 mM, 94% inhibition); Jasminum grandiflorum [Divakar 1979]
- GSH (0.5 mM, 81% inhibition, Cu2+ protects); Zea mays [Pundir 1984]
- GSH (Cu2+ can completely reverse inhibition); Tecoma stans [Madhusudanan Nair 1964]
- Hg2+ (0.5 mM HgCl2, 30% inhibition); Tecoma stans [Madhusudanan Nair 1964]
- Hg2+ (0.5 mM, slight inhibition); Zea mays [Pundir 1984]
- iodoacetate (0.0005 mM, 19% inhibition); Jasminum grandiflorum [Divakar 1979]
- NEM (0.0005 mM, 87.5% inhibition); Jasminum grandiflorum [Divakar 1979]
- NEM (0.5 mM, 34% inhibition); Zea mays [Pundir 1984]
- NEM (slight); Tecoma stans [Madhusudanan Nair 1964]
- Neocuproine (0.001 mM, 92% inhibition); Jasminum grandiflorum [Divakar 1979]
- PCMB (0.0005 mM, 98.5% inhibition); Jasminum grandiflorum [Divakar 1979]
- PCMB (0.5 mM, 30% inhibition, Cu2+ can completely reverse inhibition); Tecoma stans [Madhusudanan Nair 1964]
- Salicylaldoxime; Tecoma stans [Kunapuli 1982]
- Salicylaldoxime (0.001 mM, 61% inhibition); Jasminum grandiflorum [Divakar 1979]
- Salicylaldoxime (0.5 mM, 34% inhibition); Zea mays [Pundir 1984]
- Salicylaldoxime (0.5 mM, 62% inhibition); Tecoma stans [Madhusudanan Nair 1964]

KM:
- 0.0189 mM for indole; Tecoma stans [Kunapuli 1983]
- 0.14 mM for indole; Zea mays [Pundir 1984]

Specific activity:
- 0.00575 µmol/min/mg; Jasminum grandiflorum [Divakar 1979]
- 0.0157 µmol/min/mg (disappearance of 1 nmol indole in 1 min); Tecoma stans [Kunapuli 1983, Kunapuli 1982]
- 0.0441 µmol/min/mg (disappearance of 1 nmol indole in 1 min); Zea mays [Pundir 1984]

Function:
- physiological function (increased enzyme expression in plasmablastic lymphoma, a rare and aggressive diffuse large B-cell lymphoma commonly associated with Epstein-Barr virus co-infection that most often occurs in the context of human immunodeficiency virus infection. The enzyme acts as immunosuppressive molecule and is involved in the tumor immune escape mechanism); Homo sapiens [Laurent 2016]

Expression:
- up-regulated (increased enzyme expression via expression of CD163 antigen in plasmablastic lymphoma, a rare and aggressive diffuse large B-cell lymphoma commonly associated with Epstein-Barr virus co-infection that most often occurs in the context of human immunodeficiency virus infection); Homo sapiens [Laurent 2016]

Localisation:
- soluble; Tecoma stans [Kunapuli 1983]

Source tissue:
- epicotyl; Zea mays [Pundir 1984]
- leaf; Tecoma stans, Jasminum grandiflorum [Kunapuli 1983, Divakar 1979, Kunapuli 1982]
- leaf (middle leaves); Zea mays [Pundir 1984]
- plasmablastic lymphoma cell (with or without Epstein-Barr virus infection); Homo sapiens [Laurent 2016]
- shoot; Zea mays [Pundir 1984]
- small intestine (activity is present in relevant amounts even in newborn rats. The specific activity increases significantly in young rats by about 44% in comparison to newborns); Rattus norvegicus [Comai 2005]

Molecular weight:
- 58000 Da (gel filtration); Tecoma stans [Kunapuli 1983]
- 98000 Da (gel filtration); Zea mays [Pundir 1984]

pH optimum:
- 4.8; Jasminum grandiflorum [Divakar 1979]
- 5; Zea mays, Tecoma stans [Pundir 1984, Madhusudanan Nair 1964]
- 5.2; Tecoma stans [Kunapuli 1983, Kunapuli 1982]

pH range:
- 3.8-6.2 (pH 3.8: about 80% of maximal activity, pH 5.8: about 65% of maximal activity, pH 6.2: about 30% of maximal activity); Tecoma stans [Madhusudanan Nair 1964]

Temperature optimum:
- 30 °C; Tecoma stans, Jasminum grandiflorum [Kunapuli 1983, Divakar 1979, Kunapuli 1982]
- 45 °C; Zea mays [Pundir 1984]

pH stability:
- 3-6 (stable); Zea mays [Pundir 1984]

Stability:
- dialysis results in complete loss of activity; Jasminum grandiflorum, Tecoma stans [Divakar 1979, Kunapuli 1982]
- dialysis, 8 h, results in complete loss of activity; Tecoma stans [Kunapuli 1983]
- pH 7, 0.02 M sodium phosphate buffer, 0.1 mM EDTA, 6 h in the cold, slight loss of activity; Zea mays [Pundir 1984]

Storage:
- -20°C, 18 h without appreciable loss of activity, complete loss of activity after 48 h; Tecoma stans [Kunapuli 1983, Kunapuli 1982]
- -20°C, 20 d, no appreciable loss of activity; Jasminum grandiflorum [Divakar 1979]
- 4°C, stable for 2 weeks; Zea mays [Pundir 1984]

Names used:
- IDO; Homo sapiens [Laurent 2016]
- indole 2,3-dioxygenase; Rattus norvegicus [Comai 2005]

References:
[Pundir 1984] Pundir, C.S.; Garg, G.K.; Rathore, V.S. Purification and properties of indole 2,3-dioxygenase from maize leaves (1984), Phytochemistry, 23, 2423-2427.
[Kunapuli 1983] Kunapuli, S.P.; Vaidyanathan, C.S. Purification and characterization of a new indole oxygenase from the leaves of Tecoma stans L (1983), Plant Physiol., 71, 19-23.
[Madhusudanan Nair 1964] Madhusudanan Nair, P.; Vaidyanathan, C.S. An indole oxidase isolated from the leaves of Tecoma stans (1964), Biochim. Biophys. Acta, 81, 496-506.
[Divakar 1979] Divakar, N.G.; Subramanian, V.; Sugumaran, M.; Vaidyanathan, C.S. Indole oxygenase from the leaves of Jasminum grandiflorum (1979), Plant Sci. Lett., 15, 177-181.
[Kunapuli 1982] Kunapuli, S.P.; Vaidyanathan, C.S. Indole oxygenase from the leaves of Tecoma stans (1982), Plant Sci. Lett., 24, 183-188.
[Comai 2005] Comai, S.; Costa, C.V.; Ragazzi, E.; Bertazzo, A.; Allegri, G. The effect of age on the enzyme activities of tryptophan metabolism along the kynurenine pathway in rats (2005), Clin. Chim. Acta, 360, 67-80.
[Laurent 2016] Laurent, C.; Fabiani, B.; Do, C.; Tchernonog, E.; Cartron, G.; Gravelle, P.; Amara, N.; Malot, S.; Palisoc, M.M.; Copie-Bergman, C.; Glehen, A.T.; Copin, M.C.; Brousset, P.; Pittaluga, S.; Jaffe, E.S.; Coppo, P. Immune-checkpoint expression in Epstein-Barr virus positive and negative plasmablastic lymphoma a clinical and pathological study in 82 patients (2016), Haematologica, 101, 976-984 .